PHKA1
Type: protein
Organism: Homo sapiens
Identifier: P46020
Protein name: Phosphorylase b kinase regulatory subunit alpha, skeletal muscle isoform

Curated causal relations that act on it:
- PHKA1 (Phosphorylase b kinase regulatory subunit alpha, skeletal muscle isoform) up-regulates the activity of PHKA1 by phosphorylation at Ser985 (SNVSPAIsIHEIGAV), Ser1007 (TGIMQLKsEIKQVEF), Ser972 (KEFGVERsVRPTDSN).
  Evidence (PMID 10487978; in vitro): Phk is activated in vitro by autophosphorylation. Ser1018 and at least three of the other six serine residues (Ser972, -985, and -1007) can be phosphorylated in vitro by Phk itself (autophosphorylation)
- PRKACA (cAMP-dependent protein kinase catalytic subunit alpha) up-regulates the activity of PHKA1 by phosphorylation at Ser1018 (QVEFRRLsISAESQS).
  Evidence (PMID 10487978): Phosphorylation of the alpha and beta subunits by the 3',5'-cyclic adenosine monophosphate (cAMP)-dependent protein kinase (PKA) also relieves inhibition of the gamma subunit and thereby activates the enzyme. Ser1018 within this multiphosphorylation domain is phosphorylated by PKA and is a major site of regulatory phosphorylation in vivo
  Evidence (PMID 10487978; Homo sapiens): Phosphorylation of the alpha and beta subunits by the 3',5'-cyclic adenosine monophosphate (cAMP)-dependent protein kinase (PKA) also relieves inhibition of the gamma subunit and thereby activates the enzyme.
- PKA (protein family: PRKACA, PRKACG, PRKACB) down-regulates the activity of PHKA1 by phosphorylation.
  Evidence (PMID 10487978; Homo sapiens): Phosphorylation of the alpha and beta subunits by the 3',5'-cyclic adenosine monophosphate (cAMP)-dependent protein kinase (PKA) also relieves inhibition of the gamma subunit and thereby activates the enzyme.
- PRKACB (cAMP-dependent protein kinase catalytic subunit beta) down-regulates the activity of PHKA1 by phosphorylation.
  Evidence (PMID 10487978; Homo sapiens): Phosphorylation of the alpha and beta subunits by the 3',5'-cyclic adenosine monophosphate (cAMP)-dependent protein kinase (PKA) also relieves inhibition of the gamma subunit and thereby activates the enzyme.
- PRKACG (cAMP-dependent protein kinase catalytic subunit gamma) down-regulates the activity of PHKA1 by phosphorylation.
  Evidence (PMID 10487978; Homo sapiens): Phosphorylation of the alpha and beta subunits by the 3',5'-cyclic adenosine monophosphate (cAMP)-dependent protein kinase (PKA) also relieves inhibition of the gamma subunit and thereby activates the enzyme.